MNXR172414: reaction in the MetaNetX namespace

Reaction: FKBP38 + RhebGTP = FKBP38_RhebGTP
Not balanced or not checked.

The same reaction in each source database:
- SABIO-RK 14568: FKBP38_RhebGTP = FKBP38 + RhebGTP
